Caption: Mechanism of action of agents targeting HER2. Trastuzumab (green) binds to the ECD IV of HER2, thereby inhibiting the HER2 signaling pathway leading to cell cycle arrest; Pertuzumab (orange), which binds to the ECD II and Inhibits dimer formation; Margetuximab, which binds trastuzumab to an altered Fc-γ domain that involved in ADCC; Lapatinib (yellow) directly prevents the PI3K pathway from being activated by binding to the intracellular tyrosine kinase domain of HER2; T-DM1 (red circle)releases the emtansine moiety after the ADC is phagocytosed by lysosomes; T-Dxd (orange triangle), another ADC combining trastuzumab and deruxtecan, a potent topoisomerase I inhibitor; Bispecific antibody ZW25 (purple) binds to both extracellular domains II and IV of HER-2.
Paper: Challenges and future of HER2-positive gastric cancer therapy. Chenzhe Ma, et al. Front Oncol. 2023;13:1080990. PMC9924067, F1
Pathway figure: Challenges and future of HER2-positive gastric cancer therapy
